An enzyme

## Reaction
- ATP + H2O + xenobiotic[side 1] = ADP + phosphate + xenobiotic[side 2]

## Substrates
- ATP; H2O; xenobiotic[side 1]

## Products
- ADP; phosphate; xenobiotic[side 2]

The enzyme described above: ABC-type xenobiotic transporter
EC 7.6.2.2
Class: Translocases > Catalysing the translocation of other compounds > Linked to the hydrolysis of a nucleoside triphosphate
Systematic name: ATP phosphohydrolase (ABC-type, xenobiotic-exporting)
Also called: xenobiotic-transporting ATPase; multidrug-resistance protein; MDR protein; P-glycoprotein; pleiotropic-drug-resistance protein; PDR protein; steroid-transporting ATPase; ATP phosphohydrolase (steroid-exporting)

## Comment
- An ATP-binding cassette (ABC) type transporter, characterized by the presence of two similar ATP-binding domains/proteins and two integral membrane domains/proteins. Does not undergo phosphorylation during the transport process. The enzymes from Gram-positive bacteria and eukaryotic cells export a number of drugs with unusual specificity, covering various groups of unrelated substances while ignoring some that are closely related structurally. Several distinct enzymes may be present in a single eukaryotic cell. Many of them also transport glutathione---drug conjugates (see EC 7.6.2.3, ABC-type glutathione-S-conjugate transporter) while others also show some 'flippase' activity (cf. EC 7.6.2.1, P-type phospholipid transporter).

## Orthologs
- ATP-binding cassette, subfamily B, bacterial AbcA/BmrA (abcA, bmrA, K18104)
- ATP-binding cassette, subfamily B (MDR/TAP), member 1 (ABCB1, CD243, K05658): human ABCB1; budding yeast STE6; Arabidopsis ABCB11, ABCB12, PGP10, ABCB13, ABCB14, ABCB1, ABCB6, ABCB4, ABCB15, ABCB16, ABCB17, ABCB18, ABCB22, ABCB19, ABCB20, ABCB21, ABCB3, ABCB5, ABCB9, ABCB2, ABCB7
- ATP-binding cassette, subfamily B (MDR/TAP), member 4 (ABCB4, K05659): human ABCB4

## History
- EC 7.6.2.2 created 2000 as EC 3.6.3.44 (EC 3.6.3.45 incorporated 2006), modified 2006, transferred 2018 to EC 7.6.2.2

## References
- Bellamy WT. P-glycoproteins and multidrug resistance. Annu Rev Pharmacol Toxicol 36:161-83 (1996) PMID:8725386
- Frijters CM et al. Influence of bile salts on hepatic mdr2 P-glycoprotein expression. Adv Enzyme Regul 36:351-63 (1996) PMID:8869755
- Keppler D et al. The canalicular multidrug resistance protein, cMRP/MRP2, a novel conjugate export pump expressed in the apical membrane of hepatocytes. Adv Enzyme Regul 37:321-33 (1997) PMID:9381978
- Loe DW et al. Characterization of vincristine transport by the M(r) 190,000 multidrug resistance protein (MRP): evidence for cotransport with reduced glutathione. Cancer Res 58:5130-6 (1998) PMID:9823323
- van Veen HW and Konings WN. The ABC family of multidrug transporters in microorganisms. Biochim Biophys Acta 1365:31-6 (1998) PMID:9693718
- Griffiths JK and Sansom CE. In: The Transporter Factsbook. San Diego: Academic Press; 1998.
- Prasad R et al. Molecular cloning and characterization of a novel gene of Candida albicans, CDR1, conferring multiple resistance to drugs and antifungals. Curr Genet 27:320-9 (1995) PMID:7614555
- Nagao K et al. bfr1+, a novel gene of Schizosaccharomyces pombe which confers brefeldin A resistance, is structurally related to the ATP-binding cassette superfamily. J Bacteriol 177:1536-43 (1995) PMID:7883711
- Mahe Y et al. The ATP binding cassette transporters Pdr5 and Snq2 of Saccharomyces cerevisiae can mediate transport of steroids in vivo. J Biol Chem 271:25167-72 (1996) PMID:8810273
